ITGA1-ITGB1-PTPN2 complex
Homo sapiens, CORUM

The cytoplasmic tail of alpha(1) integrin selectively interacts with a ubiquitously expressed TCPTP and activates it after cell adhesion to collagen.

Synonyms: integrin complex
Functions: cell surface receptor protein tyrosine kinase signaling pathway
Purification: coimmunoprecipitation
Reference: PMID 15592458

Subunits (3):
- ITGA1 (integrin subunit alpha 1): Integrin alpha-1
- ITGB1 (integrin subunit beta 1): Integrin beta-1
- PTPN2 (protein tyrosine phosphatase non-receptor type 2): Tyrosine-protein phosphatase non-receptor type 2
